Organism: Thermococcus onnurineus (strain NA1)

Member: Fructose-1,6-bisphosphate aldolase/phosphatase, gene fbp (TON_1497), UniProt B6YTP6, EC 3.1.3.11, 4.1.2.13
  beta-D-fructose 1,6-bisphosphate = D-glyceraldehyde 3-phosphate + dihydroxyacetone phosphate [RHEA:14729]
  beta-D-fructose 1,6-bisphosphate + H2O = beta-D-fructose 6-phosphate + phosphate [RHEA:11064] PMID:21221938
  Cofactors: Mg(2+)
  Regulation: FBPase activity is inhibited by Ca(2+), ATP, ADP and phosphoenolpyruvate.
  Evidence for the pathway: by sequence model

Pathway: gluconeogenesis (carbohydrate biosynthesis) in Thermococcus onnurineus (strain NA1).
